Candidate Homo sapiens genes, from OCR of the figure and alias matching: IL6, TYK2, JAK1, JAK2, CD4, STAT3, JAK3

Caption: Zinc suppresses autoimmune diseases by inhibiting STAT3 activation. Zinc directly binds STAT3, altering its structure. The structurally altered STAT3 molecule cannot effectively transduce the IL-6 signaling pathway; this pathway is critical for autoimmune diseases involving Th17 cells. Zn: zinc; IL-6: interleukin-6; STAT3: signal transducer and activator of transcription 3; JAK: Janus kinases.
Paper: Role of Zinc Signaling in the Regulation of Mast Cell-, Basophil-, and T Cell-Mediated Allergic Responses. Keigo Nishida, et al. J Immunol Res. 2018;2018:5749120. PMC6286780, F4
Pathway figure: Zinc suppresses autoimmune diseases by inhibiting STAT3 activation
